sema3aa (ZFIN:ZDB-GENE-991209-3)
GO-CAM causal activity model. Organism: Danio rerio.

Annotated activities:
- sema3aa acts causally upstream of or within cell migration involved in vasculogenesis [PMID 12783793]
- sema3aa acts causally upstream of or within branching morphogenesis of a nerve [PMID 17475806]
- sema3aa acts causally upstream of or within artery morphogenesis [PMID 12783793]
- sema3aa acts causally upstream of or within vasculogenesis [PMID 12783793]
- sema3aa acts causally upstream of or within motor neuron axon guidance [PMID 17699608]
- sema3aa acts causally upstream of or within cell migration [PMID 12783793]